DDX39A inhibition of immune related RNA export to the cytoplasm (Human)
GO-CAM causal activity model. Organism: Homo sapiens.

Activities:
1. SUMO ligase activity, enabled by RANBP2 [PMID 17264123]
   input: DDX39A [PMID 32393512]
   occurs in: nucleus [PMID 32393512]
   part of: protein sumoylation [PMID 22155184]
   directly negatively regulates (-) step 2 (DDX39A RNA binding) [PMID 17264123]

2. RNA binding, enabled by DDX39A [PMID 32393512]
   occurs in: nucleus [PMID 32393512]
   part of: negative regulation of RNA export from nucleus (part of negative regulation of innate immune response) [PMID 32393512]
   indirectly negatively regulates (-) step 5 (MAVS signaling adaptor activity) [PMID 32393512]; step 4 (TRAF6 ubiquitin protein ligase activity) [PMID 32393512]; step 3 (TRAF3 ubiquitin protein ligase activity) [PMID 32393512]

3. ubiquitin protein ligase activity, enabled by TRAF3 [PMID 19898473]
   occurs in: endosome [PMID 18222170]
   part of: toll-like receptor signaling pathway [PMID 18222170]

4. ubiquitin protein ligase activity, enabled by TRAF6 [PMID 23015697]
   occurs in: cytoplasm [PMID 22851693]
   part of: cytoplasmic pattern recognition receptor signaling pathway [PMID 20501938]

5. signaling adaptor activity, enabled by MAVS [PMID 20451243]
   occurs in: mitochondrial outer membrane [PMID 16127453]
   part of: cytoplasmic pattern recognition receptor signaling pathway [PMID 16125763]

Gene products: DDX39A, MAVS, RANBP2, TRAF3, TRAF6